MNXR143187: Lanosterol ester hydrolase (yeast specific)

Reaction: 4 hexadecanoate + 131 (9Z)-hexadecenoate + 54 (9Z)-octadecenoate + 2 hexacosanoate + 6 octadecanoate + 3 tetradecanoate + 2 lanosterol = 2 Lanosterol ester (yeast specific) + 200 H2O
Not balanced or not checked.
Compounds:
- hexadecanoate (MNXM108; chebi:7896), C16H31O2, charge -1, SMILES CCCCCCCCCCCCCCCC(=O)[O-]
- (9Z)-hexadecenoate (MNXM1107900; chebi:32372), C16H29O2, charge -1, SMILES CCCCCC/C=C\CCCCCCCC(=O)[O-]
- (9Z)-octadecenoate (MNXM1364393; chebi:30823), C18H33O2, charge -1, SMILES CCCCCCCC/C=C\CCCCCCCC(=O)[O-]
- hexacosanoate (MNXM1833; chebi:31013), C26H51O2, charge -1, SMILES CCCCCCCCCCCCCCCCCCCCCCCCCC(=O)[O-]
- octadecanoate (MNXM236; chebi:25629), C18H35O2, charge -1, SMILES CCCCCCCCCCCCCCCCCC(=O)[O-]
- tetradecanoate (MNXM314; chebi:30807), C14H27O2, charge -1, SMILES CCCCCCCCCCCCCC(=O)[O-]
- lanosterol (MNXM736942; chebi:16521), C30H50O, charge 0, SMILES CC(C)=CCC[C@@H](C)[C@H]1CC[C@@]2(C)C3=C(CC[C@]12C)[C@@]1(C)CC[C@H](O)C(C)(C)[C@@H]1CC3
- Lanosterol ester (yeast specific) (MNXM147133; biggM:lanostest_SC)
- H2O (WATER; mnx:WATER), H2O, charge 0, SMILES [H]O[H]

The same reaction in each source database:
- BiGG LANOSTESTH_SC (Lanosterol ester hydrolase (yeast specific)): H+ + 0.02 Hexadecanoate (n-C16:0) + 0.655 Hexadecenoate (n-C16:1) + 0.03 Octadecanoate (n-C18:0) + 0.27 Octadecenoate (n-C18:1) + 0.015 Tetradecanoate (n-C14:0) + 0.01 Hexacosanoate  n C260  C26H51O2 + 0.01 Lanosterol C30H50O = H2O H2O + 0.01 Lanosterol ester  yeast specific C1697H2999O101
- BiGG LANOSTESTH_SCe (Lanosterol ester hydrolase yeast specific extracellular): H+ + 0.02 Hexadecanoate (n-C16:0) + 0.655 Hexadecenoate (n-C16:1) + 0.03 Octadecanoate (n-C18:0) + 0.27 Octadecenoate (n-C18:1) + 0.015 Tetradecanoate (n-C14:0) + 0.01 Hexacosanoate  n C260  C26H51O2 + 0.01 Lanosterol C30H50O = H2O H2O + 0.01 Lanosterol ester  yeast specific C1697H2999O101
